A drug

[Properties]
- Formula: C34H44N4O4
- Exact mass: 572.3363
- Mol weight: 572.74

[Efficacy]
- Antineoplastic, Histone methyltransferase inhibitor

[Targets]
- EZH2

[Pathways of the targets]
- Lysine degradation (hsa00310)
- MicroRNAs in cancer (hsa05206)

[Metabolism]
- Transporter: ABCB1

[Interactions]
- Transporter inhibition: SLC47A1, SLC47A2

[Class]
- Transporter substrate
- DG01665  ABCB1 substrate
- Transporter inhibitor
- DG02864  SLC47A1 inhibitor
- DG03110  SLC47A2 inhibitor

This drug is Tazemetostat (USAN/INN).
KEGG drug D11444

[Classification]
- Anatomical Therapeutic Chemical (ATC) classification > L ANTINEOPLASTIC AND IMMUNOMODULATING AGENTS > L01 ANTINEOPLASTIC AGENTS > L01X OTHER ANTINEOPLASTIC AGENTS > L01XX Other antineoplastic agents > L01XX72 Tazemetostat
- Drug groups > Transporter substrate > DG01665  ABCB1 substrate > DG03020  Tazemetostat
- Drug groups > Transporter inhibitor > DG02864  SLC47A1 inhibitor > DG03020  Tazemetostat
- Drug groups > Transporter inhibitor > DG03110  SLC47A2 inhibitor > DG03020  Tazemetostat
- Target-based classification of drugs > Enzymes > Transferases (EC2) > Methyltransferases > EZH2
- Drug metabolizing enzymes and transporters [br08309.html] > Drug transporters

[Comment]
- ATC code: L01XX72
- Chemical structure group: DG03020
- Product (DG03020): D11485<JP/US>

[Cross-references]
- CAS: 1403254-99-8
- PubChem: 384585421
